Debrisoquine
Organism: Homo sapiens

Receptors in cell-cell communication lists:
1. SLC22A2 (Solute carrier family 22 member 2): listed by MEBOCOST; metabolite transporter